Organism: Chlamydia felis (strain Fe/C-56) (Chlamydophila felis)

Sub-pathway: lipid IV(A) from (3R)-3-hydroxytetradecanoyl-[acyl-carrier-protein] and UDP-N-acetyl-alpha-D-glucosamine
Step 1 of 6: Acyl-[acyl-carrier-protein]--UDP-N-acetylglucosamine O-acyltransferase, gene lpxA (CF0916), UniProt Q252V0, EC 2.3.1.129
  a (3R)-hydroxyacyl-[ACP] + UDP-N-acetyl-alpha-D-glucosamine = a UDP-3-O-[(3R)-3-hydroxyacyl]-N-acetyl-alpha-D-glucosamine + holo-[ACP] [RHEA:67812]
  Location: Cytoplasm
  Function: Involved in the biosynthesis of lipid A, a phosphorylated glycolipid that anchors the lipopolysaccharide to the outer membrane of the cell.
  Evidence for the pathway: by sequence model
Step 2 of 6: UDP-3-O-acyl-N-acetylglucosamine deacetylase, gene lpxC (CF0918), UniProt Q252U8, EC 3.5.1.108
  a UDP-3-O-[(3R)-3-hydroxyacyl]-N-acetyl-alpha-D-glucosamine + H2O = a UDP-3-O-[(3R)-3-hydroxyacyl]-alpha-D-glucosamine + acetate [RHEA:67816]
  Cofactors: Zn(2+)
  Evidence for the pathway: by sequence model

Pathway: lipid IV(A) biosynthesis (glycolipid biosynthesis) in Chlamydia felis (strain Fe/C-56) (Chlamydophila felis).
